Reaction: beta-L-sorbofuranose 1-phosphate (MNXM148970) [side 1] + an [HPr]-L-histidine (MNXM162244) [side 1] = an [HPr protein]-Npi-phospho-L-histidine (MNXM162243) [side 1] + beta-L-sorbofuranose (MNXM44139) [side 2]
Mass and charge balanced. Transport between compartments.
Compounds:
- beta-L-sorbofuranose 1-phosphate (MNXM148970; metacycM:CPD-16159), C6H11O9P, charge -2, SMILES O=P([O-])([O-])OC[C@]1(O)O[C@@H](CO)[C@@H](O)[C@@H]1O
- an [HPr]-L-histidine (MNXM162244; metacycM:Hpr-Histidine), C6H7N3O*2, charge 0, SMILES [*]N[C@@H](CC1=CNC=N1)C([*])=O
- an [HPr protein]-Npi-phospho-L-histidine (MNXM162243; metacycM:Hpr-pi-phospho-L-histidines), C6H6N3O4P*2, charge -2, SMILES [*]N[C@@H](CC1=CN=CN1P(=O)([O-])[O-])C([*])=O
- beta-L-sorbofuranose (MNXM44139; chebi:48648), C6H12O6, charge 0, SMILES OC[C@@H]1O[C@@](O)(CO)[C@@H](O)[C@@H]1O

The same reaction in each source database:
- MetaCyc: an [HPr protein]-Npi-phospho-L-histidine [inside] + beta-L-sorbofuranose [outside] => beta-L-sorbofuranose 1-phosphate [inside] + an [HPr]-L-histidine [inside]

Names: protein-N(pi)-phosphohistidine--L-sorbose phosphotransferase
EC numbers: 2.7.1.206 (protein-N(pi)-phosphohistidine--L-sorbose phosphotransferase)
Source identifiers: MetaCyc RXN-15175
MetaNetX MNXR119192
